Ubiquitin-protein ligase E3A (gene UBE3A, UniProt Q05086, HMDBP09313, locus 15q11.2); also called E6AP ubiquitin-protein ligase, Human papillomavirus E6-associated protein, Oncogenic protein-associated protein E6-AP, Renal carcinoma antigen NY-REN-54

Organism: Homo sapiens
Type: enzyme
EC: 2.3.2.26
Location: Nucleus (Probable)
General function: Involved in acid-amino acid ligase activity
Specific function: E3 ubiquitin-protein ligase which accepts ubiquitin from an E2 ubiquitin-conjugating enzyme in the form of a thioester and transfers it to its substrates. Several substrates have been identified including the RAD23A and RAD23B, MCM7 (which is involved in DNA replication), annexin A1, the PML tumor suppressor, and the cell cycle regulator CDKN1B. Additionally, may function as a cellular quality control ubiquitin ligase by helping the degradation of the cytoplasmic misfolded proteins. Finally, UBE3A also promotes its own degradation in vivo
Domains: HECT (PF00632)

Associated metabolites
Adenosine monophosphate; Pyrophosphate; Adenosine triphosphate; Phosphate

Gene Ontology
Component: intracellular; cell part
Function: acid-amino acid ligase activity; ligase activity, forming carbon-nitrogen bonds; ligase activity; catalytic activity
Process: protein modification process; macromolecule modification; macromolecule metabolic process; metabolic process

References
PMID 14702039, PMID 19690332, PMID 17525332, PMID 10508479, PMID 16572171, PMID 10558980, PMID 17323924, PMID 9143503, PMID 8988171, PMID 8988172, PMID 8380895, PMID 9688277, PMID 10373495, PMID 10983987, PMID 17108031, PMID 19325566, PMID 19233847, PMID 19204938, PMID 19591933, PMID 11170455, PMID 9585605